Pathway: peptidoglycan biosynthesis
Organism: Burkholderia pseudomallei (strain 668)

Class: Cell wall biogenesis

Member: D-alanine--D-alanine ligase, gene ddl (BURPS668_3523), UniProt A3NDW2, EC 6.3.2.4
  2 D-alanine + ATP = D-alanyl-D-alanine + ADP + phosphate + H(+) [RHEA:11224]
  Cofactors: Mg(2+), Mn(2+)
  Location: Cytoplasm
  Evidence for the pathway: by sequence model
Member: Phospho-N-acetylmuramoyl-pentapeptide-transferase, gene mraY (BURPS668_3528), UniProt A3NDW7, EC 2.7.8.13
  UDP-N-acetyl-alpha-D-muramoyl-L-alanyl-gamma-D-glutamyl-meso-2,6-diaminopimeloyl-D-alanyl-D-alanine + di-trans,octa-cis-undecaprenyl phosphate = di-trans,octa-cis-undecaprenyl diphospho-N-acetyl-alpha-D-muramoyl-L-alanyl-D-glutamyl-meso-2,6-diaminopimeloyl-D-alanyl-D-alanine + UMP [RHEA:28386]
  Cofactors: Mg(2+)
  Location: Cell inner membrane; Multi-pass membrane protein
  Evidence for the pathway: by sequence model
Member: UDP-N-acetylenolpyruvoylglucosamine reductase, gene murB (BURPS668_0916), UniProt A3N6J6, EC 1.3.1.98
  UDP-N-acetyl-alpha-D-muramate + NADP(+) = UDP-N-acetyl-3-O-(1-carboxyvinyl)-alpha-D-glucosamine + NADPH + H(+) [RHEA:12248]
  Cofactors: FAD
  Location: Cytoplasm
  Evidence for the pathway: by sequence model
Member: UDP-N-acetylmuramate--L-alanine ligase, gene murC (BURPS668_3524), UniProt A3NDW3, EC 6.3.2.8
  UDP-N-acetyl-alpha-D-muramate + L-alanine + ATP = UDP-N-acetyl-alpha-D-muramoyl-L-alanine + ADP + phosphate + H(+) [RHEA:23372]
  Location: Cytoplasm
  Function: Cell wall formation.
  Evidence for the pathway: by sequence model
Member: UDP-N-acetylmuramoylalanine--D-glutamate ligase, gene murD (BURPS668_3527), UniProt A3NDW6, EC 6.3.2.9
  UDP-N-acetyl-alpha-D-muramoyl-L-alanine + D-glutamate + ATP = UDP-N-acetyl-alpha-D-muramoyl-L-alanyl-D-glutamate + ADP + phosphate + H(+) [RHEA:16429]
  Location: Cytoplasm
  Function: Cell wall formation. Catalyzes the addition of glutamate to the nucleotide precursor UDP-N-acetylmuramoyl-L-alanine (UMA).
  Evidence for the pathway: by sequence model
Member: UDP-N-acetylglucosamine--N-acetylmuramyl-(pentapeptide) pyrophosphoryl-undecaprenol N-acetylglucosamine transferase, gene murG (BURPS668_3525), UniProt A3NDW4, EC 2.4.1.227
  di-trans,octa-cis-undecaprenyl diphospho-N-acetyl-alpha-D-muramoyl-L-alanyl-D-glutamyl-meso-2,6-diaminopimeloyl-D-alanyl-D-alanine + UDP-N-acetyl-alpha-D-glucosamine = di-trans,octa-cis-undecaprenyl diphospho-[N-acetyl-alpha-D-glucosaminyl-(1->4)]-N-acetyl-alpha-D-muramoyl-L-alanyl-D-glutamyl-meso-2,6-diaminopimeloyl-D-alanyl-D-alanine + UDP + H(+) [RHEA:31227]
  Location: Cell inner membrane; Peripheral membrane protein; Cytoplasmic side
  Function: Cell wall formation. Catalyzes the transfer of a GlcNAc subunit on undecaprenyl-pyrophosphoryl-MurNAc-pentapeptide (lipid intermediate I) to form undecaprenyl-pyrophosphoryl-MurNAc-(pentapeptide)GlcNAc (lipid intermediate II).
  Evidence for the pathway: by sequence model
